Type: synthetic organic

Targets:
mitogen-activated protein kinase 7 [MAPK7] (inhibitor, inhibition; pIC50 6.1; human; PMID 18834865)
mitogen-activated protein kinase kinase 5 [MAP2K5] (inhibitor, inhibition; pIC50 8.4; human; PMID 18834865)

Ligand: BIX02188